source.multivalued (SBML model, repository sybila/biodivine-boolean-models)

This refined model of the budding Yeast exit module is principally based on the article by Queralt et al (2006). According to their model, when securin is degraded by Cdc20 at anaphase onset, free separase cleaves the cohesin that maintains sister chromatids together and downregulates PP2ACdc55, a phosphatase that opposes Net1 phosphorylation by Clb2. Down- regulation of PP2ACdc55 also participates in MEN activation by facilitating phosphorylation of Bfa1 by the Polo-like Cdc5 kinase. This mechanism accounts for the two-steps release of the Cdc14 phosphatase from its competitive inhibitor Net1. The present logical model qualitatively recapitulates the behaviours of the wild-type situation and of nine reported mutants. In each case, we have checked whether a stable state with active Cdh1 can be reached from the state corresponding to anaphase.
In simulation we test the model for mitotic exit, starting from a state corresponding to metaphase, with high Clb2, low Cdh1 and sister chromatids attached. In the wild-type situation, this leads to a single stable state corresponding to G0/G1 phase, with low Clb2 and high Cdh1. Stable state analysis confirms that this is the only stable state in the wild-type case.


Species
- Clb2: levels 0-2; UniProt P24869 CLB2. B-type cyclin essential for mitosis, present in S/G2/M phase (represents both Clb1 and Clb2 in the model). Activates CDK-dependent inhibitory phosphorylation of Net1, Cdc15 and Cdh1. Two levels to account for partial inhibition by Cdc20 (full inhibition only by Cdh1).
- Cdc20: levels 0-1; UniProt P26309 CDC20. Activator of the APC, involved in Clb2 and Pds1 proteolysis, and required for exit from mitosis. The APC core is considered constant throughout the cell cycle, and thus not represented.
- SecurinPds1: levels 0-1; UniProt P40316 PDS1. Stoichiometric inhibitor of Esp1 that prevents sister chromatid separation. Degradation of Pds1 is necessary for release of Cdc14 from the nucleolus.
- SeparaseEsp1: levels 0-2; UniProt Q03018 ESP1. Separase protein required for sister chromatid separation.
- PP2ACdc55: levels 0-2; UniProt Q00362 CDC55; UniProt P23594 PPH21. Type 2A phosphatase. Queralt et al. (2006) refer to PP2ACdc55 as a complex consisting of Tpd3 (scaffold protein), either Pph21 or Pph22 (catalytic subunit), and Cdc55 (regulatory subunit, provide substrate specificity). In metaphase, PP2ACdc55 prevents premature Net1 phosphorylation and Cdc14 activation. At anaphase onset, PP2ACdc55 activity is downregulated in a separase-dependent manner. (Queralt et al., 2006)
- Cdc5Polo: levels 0-1; UniProt P32562 CDC5. Kinase, phosphorylates Bfa1. Essential in budding yeast for Cdc14 activation. ((Jaspersen et al., 1998; Lee et al., 2001; Stegmeier and Amon, 2004), cited in Queralt et al.)
- Bub2_Bfa1: levels 0-1; UniProt P26448 BUB2; UniProt P47113 BFA1. Spindle assembly checkpoint proteins. "Budding Uninhibited by Benomyl" Checkpoint protein governed by spindle orientation. Cdc5 phosphorylates Bfa1, causing the dissociation of the complex.
- Tem1: levels 0-1; UniProt P38987 TEM1. GTP-binding protein and a component of the MEN pathway.
- Cdc15: levels 0-1; UniProt P27636 CDC15. Kinase essential for late nuclear division and a component of the MEN pathway.
- Net1: levels 0-2; UniProt P47035 NET1. Nucleolar protein and a stoichiometric inhibitor of Cdc14. inhibited by phosphorylation by Cdk and Cdc5/Polo.
- Cdc14: levels 0-1; UniProt Q00684 CDC14. Phosphatase required for exit of mitosis. Cdc14 reverses the CDK-mediated phosphorylation of Net1, Cdc15 and Cdh1.
- Cdh1: levels 0-1; UniProt P53197 CDH1. Activator of APC-dependent proteolysis; involved in Clb2 and Cdc5 proteolysis. Phosphorylation by the CDKs (Clb2) inhibits the binding to the APC. The APC core is considered constant throughout the cell cycle, and thus not represented.

Logical rules
- Clb2: level 1 if Cdc20 = 1 and Cdh1 = 0; level 2 if Cdc20 = 0 and Cdh1 = 0; otherwise 0
   inputs: Cdc20 (inhibits), Cdh1 (inhibits)
- Cdc20: level 1 if Cdh1 = 0; otherwise 0
   inputs: Cdh1 (inhibits)
- SecurinPds1: level 1 if Cdc20 = 0; otherwise 0
   inputs: Cdc20 (inhibits)
- SeparaseEsp1: otherwise 1
- PP2ACdc55: level 1 if SecurinPds1 = 0 and SeparaseEsp1 >= 1 or SecurinPds1 = 1 and SeparaseEsp1 = 2; level 2 if SecurinPds1 = 0 and SeparaseEsp1 = 0 or SecurinPds1 = 1 and SeparaseEsp1 <= 1; otherwise 0
   inputs: SecurinPds1 (activates), SeparaseEsp1 (inhibits)
- Cdc5Polo: level 1 if Clb2 >= 1 and Cdh1 = 0; otherwise 0
   inputs: Clb2 (activates), Cdh1 (inhibits)
- Bub2_Bfa1: level 1 if PP2ACdc55 <= 1 and Cdc5Polo = 0 or PP2ACdc55 = 2; otherwise 0
   inputs: PP2ACdc55 (activates), Cdc5Polo (inhibits)
- Tem1: otherwise 1
- Cdc15: level 1 if Clb2 <= 1 or Clb2 = 2 and Net1 <= 1 and Cdc14 = 1; otherwise 0
   inputs: Clb2 (inhibits), Net1 (inhibits), Cdc14 (activates)
- Net1: level 1 if Clb2 = 0 and PP2ACdc55 = 0 and Bub2_Bfa1 = 0 and Tem1 = 0 and Net1 >= 1 and Cdc14 = 1 or Clb2 = 0 and PP2ACdc55 = 0 and Bub2_Bfa1 = 0 and Tem1 = 1 and Cdc15 = 0 and Net1 >= 1 and Cdc14 = 1 or Clb2 = 0 and PP2ACdc55 = 0 and Bub2_Bfa1 = 1 and Net1 >= 1 and Cdc14 = 1 or Clb2 = 1 and PP2ACdc55 = 1 and Bub2_Bfa1 = 0 and Tem1 = 0 or Clb2 = 1 and PP2ACdc55 = 1 and Bub2_Bfa1 = 0 and Tem1 = 1 and Cdc15 = 0 or Clb2 = 1 and PP2ACdc55 = 1 and Bub2_Bfa1 = 1; level 2 if Clb2 = 0 and PP2ACdc55 = 0 and Bub2_Bfa1 = 0 and Tem1 = 0 and Net1 = 0 and Cdc14 = 1 or Clb2 = 0 and PP2ACdc55 = 0 and Bub2_Bfa1 = 0 and Tem1 = 1 and Cdc15 = 0 and Net1 = 0 and Cdc14 = 1 or Clb2 = 0 and PP2ACdc55 = 0 and Bub2_Bfa1 = 1 and Net1 = 0 and Cdc14 = 1 or Clb2 = 0 and PP2ACdc55 >= 1 and Bub2_Bfa1 = 0 and Tem1 = 0 or Clb2 = 0 and PP2ACdc55 >= 1 and Bub2_Bfa1 = 0 and Tem1 = 1 and Cdc15 = 0 or Clb2 = 0 and PP2ACdc55 >= 1 and Bub2_Bfa1 = 1 or Clb2 = 1 and PP2ACdc55 = 2 and Bub2_Bfa1 = 0 and Tem1 = 0 or Clb2 = 1 and PP2ACdc55 = 2 and Bub2_Bfa1 = 0 and Tem1 = 1 and Cdc15 = 0 or Clb2 = 1 and PP2ACdc55 = 2 and Bub2_Bfa1 = 1 or Clb2 = 2 and PP2ACdc55 = 2 and Bub2_Bfa1 = 0 and Tem1 = 0 or Clb2 = 2 and PP2ACdc55 = 2 and Bub2_Bfa1 = 0 and Tem1 = 1 and Cdc15 = 0 or Clb2 = 2 and PP2ACdc55 = 2 and Bub2_Bfa1 = 1; otherwise 0
   inputs: Clb2 (inhibits), PP2ACdc55 (activates), Bub2_Bfa1 (activates), Tem1 (inhibits), Cdc15 (inhibits), Net1 (inhibits), Cdc14 (activates)
- Cdc14: otherwise 1
- Cdh1: level 1 if Clb2 = 0 and Net1 = 0 and Cdc14 = 0 and Cdh1 = 1 or Clb2 = 0 and Net1 = 0 and Cdc14 = 1 or Clb2 = 0 and Net1 >= 1 and Cdh1 = 1 or Clb2 = 1 and Net1 = 0 and Cdc14 = 1; otherwise 0
   inputs: Clb2 (inhibits), Net1 (inhibits), Cdc14 (activates), Cdh1 (activates)